Main metabolic pathways for PHA synthesis
Haloarchaea as Cell Factories to Produce Bioplastics. Lorena Simó-Cabrera, et al. Mar Drugs. 2021 Mar;19(3):159. PMC8003077, F2

Main metabolic pathways for PHA synthesis. (A) synthesis from pyruvate; (B) synthesis through beta-oxidation of fatty acids; (C) synthesis through the pathway of fatty acid synthesis.
